SynGO synapse annotation of Tmem230
GO-CAM causal activity model. Organism: Rattus norvegicus.
Rationale: Figure 1b,c: transmembrane topology of TMEM230. Figure 2i: TMEM230 co-localized with synaptic vesicle marker protein synaptophysin (SYP) in (low resolution) confocal microscopy of primary neurons from the mouse midbrain. Figure 2q: TMEM230 was co-enriched with synaptophysin (SYP) in biochemical fractions of synaptic vesicles isolated from rat brains. Figure 2r: Immunogold EM of rat brain sections showed TMEM230 was localized to synaptic vesicles in a presynaptic terminal in the CA1 subfield of the hippocampus. Figure S16: TMEM230 is not exclusively localized to synaptic vesicles; "TMEM230 did not colocalize with markers for mitochondria, lysosomes or endoplasmic reticulum. ... STX6 colocalized with TMEM230 in perinuclear clusters and in some vesicles, suggesting that the perinuclear structures labeled by TMEM230 correspond to the trans-Golgi network (TGN) and possibly to secretory budding and recycling (secretory/recycling) vesicles.". Experimental description: Result section, Figure 2 legend for EM imaging; "Localization of Tmem230 in the presynaptic vesicle pool region. Immunogold electron microscopy was performed using rat brain sections." antibody: "Primary antibodies used in this study included those to TMEM230, also known as C20orf30 (21466-1-AP, Proteintech Group; HPA009078, Sigma-Aldrich; TA504888, Origene)" antibody for EM specifically: "For the TMEM230 constructs in the pIRES2-ZsGreen1 system (without a tag), TMEM230 was detected using a monoclonal antibody (TA504888, Origene)."
Gene products: Tmem230

Annotated activities:
1. activity of Tmem230 [electron microscopy, immunodetection assay: PMID 27270108]
   occurs in: synaptic vesicle membrane (part of hippocampal formation) [PMID 27270108]